One subsystem of iSBO_1134, a genome-scale metabolic model of Shigella boydii Sb227: 28 reactions and 14 genes.

reaction | equation | compartment | EC | gene rule | PMID
N-acetylneuraminate transport via diffusion (extracellular to periplasm) | N-Acetylneuraminate [extracellular space] <-> N-Acetylneuraminate [periplasm] | several | - | yjhA or ompF or ompC | -
Adenosine transport via diffusion (extracellular to periplasm) | Adenosine [extracellular space] <-> Adenosine [periplasm] | several | - | tsx | -
Aerobactin secretion (to extracellular) | Aerobactin minus Fe3 [periplasm] + H+ [periplasm] -> Aerobactin minus Fe3 [extracellular space] + H+ [cytosol] | several | - | - | -
Aerobactin transport via ton system (extracellular) | Aerobactin [extracellular space] + H+ [periplasm] -> Aerobactin [periplasm] + H+ [cytosol] | several | - | - | -
Coprogen transport via ton system (extracellular) | Coprogen [extracellular space] + H+ [periplasm] -> Coprogen [periplasm] + H+ [cytosol] | several | - | fhuE and (tonB and exbD and exbB) | -
Deoxyuridine transport via diffusion (extracellular to periplasm) | Deoxyuridine [extracellular space] <-> Deoxyuridine [periplasm] | several | - | tsx | -
Deoxyadenosine transport via diffusion (extracellular to periplasm) | Deoxyadenosine [extracellular space] <-> Deoxyadenosine [periplasm] | several | - | tsx | -
Ferric 2,3-dihydroxybenzoylserine transport via ton system (extracellular) | Ferric 2,3-dihydroxybenzoylserine [extracellular space] + H+ [periplasm] -> Ferric 2,3-dihydroxybenzoylserine [periplasm] + H+ [cytosol] | several | - | fiu and tonB and exbD and exbB | -
Fe(III)hydroxamine transport via ton system (extracellular) | Fe(III)hydroxamate [extracellular space] + H+ [periplasm] -> Fe(III)hydroxamate [periplasm] + H+ [cytosol] | several | - | fhuA and (tonB and exbD and exbB) | -
Ferrichrome transport via ton system (extracellular) | Ferrichrome [extracellular space] + H+ [periplasm] -> Ferrichrome [periplasm] + H+ [cytosol] | several | - | fhuA and (tonB and exbD and exbB) | -
Fe-enterobactin transport via ton system (extracellular) | Fe-enterobactin [extracellular space] + H+ [periplasm] -> Fe-enterobactin [periplasm] + H+ [cytosol] | several | - | fepA and (tonB and exbD and exbB) | -
Ferroxamine transport via ton system (extracellular) | Generic ferrioxamine-Fe-III [extracellular space] + H+ [periplasm] -> Generic ferrioxamine-Fe-III [periplasm] + H+ [cytosol] | several | - | fhuA and (tonB and exbD and exbB) | -
Deoxycytidine transport via diffusion (extracellular to periplasm) | Deoxycytidine [extracellular space] <-> Deoxycytidine [periplasm] | several | - | tsx | -
Fatty acid (dodecanoate) transport via facilitated irreversible diffusion (extracellular to periplasm) | Dodecanoate (n-C12:0) [extracellular space] -> Dodecanoate (n-C12:0) [periplasm] | several | - | fadL | -
Guanine transport via diffusion (extracellular to periplasm) | Guanine [extracellular space] <-> Guanine [periplasm] | several | - | tsx | -
Inosine transport via diffusion (extracellular to periplasm) | Inosine [extracellular space] <-> Inosine [periplasm] | several | - | tsx | -
Hexadecanoate transport via facilitated irreversible diffusion (extracellular to periplasm) | Hexadecanoate (n-C16:0) [extracellular space] -> Hexadecanoate (n-C16:0) [periplasm] | several | - | fadL | -
Hexadecenoate transport via facilitated irreversible diffusion (extracellular to periplasm) | Hexadecenoate (n-C16:1) [extracellular space] -> Hexadecenoate (n-C16:1) [periplasm] | several | - | fadL | -
Myo-inositol phosphate transport via diffusion (extracellular to periplasm) | Myo-Inositol hexakisphosphate [extracellular space] -> Myo-Inositol hexakisphosphate [periplasm] | several | - | - | -
Novobiocin transport via diffusion (extracellular to periplasm) | Novobiocin [extracellular space] <-> Novobiocin [periplasm] | several | - | none (spontaneous) | -
Octadecanoate transport via facilitated irreversible diffusion (extracellular to periplasm) | Octadecanoate (n-C18:0) [extracellular space] -> Octadecanoate (n-C18:0) [periplasm] | several | - | fadL | -
Octadecenoate (n-C18:1) transport via facilitated irreversible diffusion (extracellular to periplasm) | Octadecenoate (n-C18:1) [extracellular space] -> Octadecenoate (n-C18:1) [periplasm] | several | - | fadL | -
Protoheme transport irreversible out via diffusion (periplasm to extracellular) | Protoheme [periplasm] -> Protoheme [extracellular space] | several | - | - | -
Rifampin transport via diffusion (extracellular to periplasm) | Rifampin [extracellular space] <-> Rifampin [periplasm] | several | - | none (spontaneous) | -
Tetradecanoate transport via facilitated irreversible diffusion (extracellular to periplasm) | Tetradecanoate (n-C14:0) [extracellular space] -> Tetradecanoate (n-C14:0) [periplasm] | several | - | fadL | -
Tetradecenoate transport via facilitated irreversible diffusion (extracellular to periplasm) | Tetradecenoate (n-C14:1) [extracellular space] -> Tetradecenoate (n-C14:1) [periplasm] | several | - | fadL | -
Uridine transport via diffusion (extracellular to periplasm) | Uridine [extracellular space] <-> Uridine [periplasm] | several | - | tsx | -
4-hydroxyphenylacetate transport via diffusion (extracellular to periplasm) | 4-Hydroxyphenylacetate [extracellular space] <-> 4-Hydroxyphenylacetate [periplasm] | several | - | phoE or ompF or SBO_1689 or ompC | -

Subsystem: Transport, Outer Membrane